Compound: Isosorbide dinitrate
KEGG compound C07456

Properties
* Formula: C6H8N2O8
* Exact mass: 236.0281
* Mol weight: 236.14

Comment
* Same as: D00516

Cross-references
* CAS: 87-33-2
* PubChem: 9659
* NIKKAJI: J3.899G
